Pathway: L-serine biosynthesis
Organism: Ralstonia nicotianae (strain ATCC BAA-1114 / GMI1000) (Ralstonia solanacearum)

Class: Amino-acid biosynthesis

Sub-pathway: L-serine from 3-phospho-D-glycerate
Step 2 of 3: Phosphoserine aminotransferase, gene serC (RSc0903), UniProt Q8Y0Z0, EC 2.6.1.52
  O-phospho-L-serine + 2-oxoglutarate = 3-phosphooxypyruvate + L-glutamate [RHEA:14329]
  4-(phosphooxy)-L-threonine + 2-oxoglutarate = (R)-3-hydroxy-2-oxo-4-phosphooxybutanoate + L-glutamate [RHEA:16573]
  Cofactors: pyridoxal 5'-phosphate
  Location: Cytoplasm
  Evidence for the pathway: by sequence model
